Notochord morphogenesis enabled by ttll11 Drer
Organism: Danio rerio
Type: Gene Ontology causal activity model

Activities:
1. activity of ttll11 [mutant phenotype: PMID 34040021]
   is causally upstream of or within retinal cone cell development [mutant phenotype: PMID 34040021]

2. activity of ttll11 [mutant phenotype: PMID 34040021]
   is causally upstream of notochord morphogenesis [mutant phenotype: PMID 34040021]

Gene products: ttll11